Pathway figure: The biosynthetic pathway from magnoflorine to taspine in C
Paper: Novel findings to the biosynthetic pathway of magnoflorine and taspine through transcriptomic and metabolomic analysis of Croton draco (Euphorbiaceae). Anahí Canedo-Téxon, et al. BMC Plant Biol. 2019;19:560. PMC6921603, F7

Caption: The biosynthetic pathway from magnoflorine to taspine in C. draco. The main intermediates in the pathway are shown based on the previously proposed pathway []
